Enzyme: enoyl-CoA hydratase
EC 4.2.1.17
Class: Lyases > Carbon-oxygen lyases > Hydro-lyases
Systematic name: (3S)-3-hydroxyacyl-CoA hydro-lyase
Also called: enoyl hydrase; unsaturated acyl-CoA hydratase; beta-hydroxyacyl-CoA dehydrase; beta-hydroxyacid dehydrase; acyl coenzyme A hydrase; crotonase; crotonyl hydrase; 2-octenoyl coenzyme A hydrase; enoyl coenzyme A hydratase; 2-enoyl-CoA hydratase; short-chain enoyl-CoA hydratase; ECH; trans-2-enoyl-CoA hydratase; enoyl coenzyme A hydrase (D); enoyl coenzyme A hydrase (L); short chain enoyl coenzyme A hydratase; D-3-hydroxyacyl-CoA dehydratase; enol-CoA hydratase

Reaction:
  (3S)-3-hydroxyacyl-CoA = trans-2(or 3)-enoyl-CoA + H2O

Reactions in KEGG:
  3-Hydroxypropionyl-CoA <=> Propenoyl-CoA + H2O (R03045)
  (S)-3-Hydroxybutanoyl-CoA <=> Crotonoyl-CoA + H2O (R03026)
  (3R)-3-Hydroxyacyl-CoA <=> cis-2,3-Dehydroacyl-CoA + H2O (R03224)
  3-Hydroxyisovaleryl-CoA <=> 3-Methylcrotonyl-CoA + H2O (R04137)
  Crotonoyl-CoA + H2O <=> 3-Hydroxybutanoyl-CoA (R05595)
  cis-2-Methyl-5-isopropylhexa-2,5-dienoyl-CoA + H2O <=> 3-Hydroxy-2,6-dimethyl-5-methylene-heptanoyl-CoA (R06411)
  trans-2-Methyl-5-isopropylhexa-2,5-dienoyl-CoA + H2O <=> 3-Hydroxy-2,6-dimethyl-5-methylene-heptanoyl-CoA (R06412)
  5-Carboxy-2-pentenoyl-CoA + H2O <=> (3S)-3-Hydroxyadipyl-CoA (R06942)
  (2E)-5-Methylhexa-2,4-dienoyl-CoA + H2O <=> 3-Hydroxy-5-methylhex-4-enoyl-CoA (R08093)
  (3S)-3-Hydroxyacyl-CoA <=> trans-2,3-Dehydroacyl-CoA + H2O (R02685)
  (S)-3-Hydroxydodecanoyl-CoA <=> 2-trans-Dodecenoyl-CoA + H2O (R04170)
  (2S,3S)-3-Hydroxy-2-methylbutanoyl-CoA <=> 2-Methylbut-2-enoyl-CoA + H2O (R04204)
  2-Methylprop-2-enoyl-CoA + H2O <=> (S)-3-Hydroxyisobutyryl-CoA (R04224)
  (S)-3-Hydroxyhexadecanoyl-CoA <=> trans-Hexadec-2-enoyl-CoA + H2O (R04738)
  (S)-3-Hydroxytetradecanoyl-CoA <=> trans-Tetradec-2-enoyl-CoA + H2O (R04740)
  (S)-Hydroxydecanoyl-CoA <=> trans-Dec-2-enoyl-CoA + H2O (R04744)
  (S)-3-Hydroxyoctanoyl-CoA <=> trans-Oct-2-enoyl-CoA + H2O (R04746)
  (S)-Hydroxyhexanoyl-CoA <=> trans-Hex-2-enoyl-CoA + H2O (R04749)
  (3S)-3-Hydroxyacyl-CoA <=> (3E)-3-Enoyl-CoA + H2O (R07314)
  3-Hydroxy-OPC8-CoA <=> trans-2-Enoyl-OPC8-CoA + H2O (R07889)
  3-Hydroxy-OPC6-CoA <=> trans-2-Enoyl-OPC6-CoA + H2O (R07893)
  3-Hydroxy-OPC4-CoA <=> trans-2-Enoyl-OPC4-CoA + H2O (R07897)

Substrates:
  (3S)-3-hydroxyacyl-CoA

Products:
  trans-2-enoyl-CoA; trans-3-enoyl-CoA; H2O

Pathways:
  Fatty acid elongation (map00062)
  Fatty acid degradation (map00071)
  Valine, leucine and isoleucine degradation (map00280)
  Lysine degradation (map00310)
  Phenylalanine metabolism (map00360)
  Benzoate degradation (map00362)
  Tryptophan metabolism (map00380)
  beta-Alanine metabolism (map00410)
  alpha-Linolenic acid metabolism (map00592)
  Aminobenzoate degradation (map00627)
  Propanoate metabolism (map00640)
  Butanoate metabolism (map00650)
  Carbon fixation pathways in prokaryotes (map00720)
  Pinene, camphor and geraniol degradation (map00907)
  Caprolactam degradation (map00930)
  Metabolic pathways (map01100)
  Biosynthesis of secondary metabolites (map01110)
  Microbial metabolism in diverse environments (map01120)

Comment:
  Acts in the reverse direction. With cis-compounds, yields (3R)-3-hydroxyacyl-CoA. cf. EC 4.2.1.74 long-chain-enoyl-CoA hydratase.

Orthologs:
  enoyl-CoA hydratase / 3-hydroxyacyl-CoA dehydrogenase (K15016)
  enoyl-CoA hydratase (ECHS1, K07511): human ECHS1
  3-hydroxyacyl-CoA dehydrogenase / enoyl-CoA hydratase / 3-hydroxybutyryl-CoA epimerase (fadJ, K01782): E. coli fadJ
  3-hydroxyacyl-CoA dehydrogenase / enoyl-CoA hydratase / 3-hydroxybutyryl-CoA epimerase / enoyl-CoA isomerase (fadB, K01825): E. coli fadB
  enoyl-CoA hydratase/3-hydroxyacyl-CoA dehydrogenase (MFP2, K10527): Arabidopsis MFP2, AIM1
  enoyl-CoA hydratase / 3-hydroxyacyl-CoA dehydrogenase / 3,2-trans-enoyl-CoA isomerase (EHHADH, K07514): human EHHADH
  enoyl-CoA hydratase (paaF, echA, K01692): Arabidopsis ECHIA; E. coli paaF
  enoyl-CoA hydratase / long-chain 3-hydroxyacyl-CoA dehydrogenase (HADHA, K07515): human HADHA
  enoyl-CoA hydratase (fadB, K13767)

History:
  EC 4.2.1.17 created 1961

References:
  Moskowitz GJ and Merrick JM. Metabolism of poly-beta-hydroxybutyrate. II. Enzymatic synthesis of D-(-)-beta hydroxybutyryl coenzyme A by an enoyl hydrase from Rhodospirillum rubrum. Biochemistry 8:2748-55 (1969) PMID:5808333
  STERN JR. Thioltranscrotonylase and beta-hydroxybutyryl COA racemase activities of crystalline crotonase. Biochim Biophys Acta 26:641-3 (1957) PMID:13499425
